endonuclease G, mitochondrial
KEGG ortholog K01173
Symbol: ENDOG

[Pathways]
  Apoptosis (map04210)

[Functional classification]
  KEGG Orthology (KO) > Brite Hierarchies > Protein families: genetic information processing > Mitochondrial biogenesis
  Mitochondrial biogenesis > Mitochondrial DNA transcription, translation, and replication factors > Mitochondrial DNA replication factors > Mitochondrial DNA maintenance factors

[Genes in model organisms]
  Homo sapiens (human): ENDOG
  Mus musculus (house mouse): Endog
  Drosophila melanogaster (fruit fly): Tengl3, Tengl1, Tengl2, EndoG
  Caenorhabditis elegans (nematode): cps-6
  Saccharomyces cerevisiae (budding yeast): NUC1
  Rattus norvegicus (rat): Endog
  Schizosaccharomyces pombe (fission yeast): pnu1
  Pseudomonas aeruginosa PAO1: PA1327

[Cross-references]
  COG: COG1864
  GO: 0004520 0004521

[References]
  Low RL. Mitochondrial Endonuclease G function in apoptosis and mtDNA metabolism: a historical perspective. Mitochondrion 2:225-36 (2003) doi:10.1016/S1567-7249(02)00104-6
  Ikeda S and Kawasaki N. Isolation and characterization of the Schizosaccharomyces pombe cDNA encoding the mitochondrial endonuclease(1). Biochim Biophys Acta 1519:111-6 (2001) doi:10.1016/S0167-4781(01)00206-8
